ACAD10 (Homo sapiens): relations recorded in Comparative Toxicogenomics Database
This database curates links between chemicals and genes. Its gene-to-gene pairs are inferred by rule, often only because both genes are linked to the same chemical, so the cited papers may not show a direct effect.

ACAD10 is affected by Bisphenol B [PMID 34186270]; CGP 52608 [PMID 28238834]; Resveratrol [PMID 23557933]; atrazine [PMID 22378314]; benzo[a]pyrene [PMID 32234424]; bisphenol F [PMID 34186270]; butanal [PMID 26079696]; doxorubicin [PMID 29803840]; gallic acid [PMID 34408198]; glycidyl methacrylate [PMID 36641056]; tunicamycin [PMID 29453283]; urethane [PMID 28818685]; vorinostat [PMID 27188386].
ACAD10 is in a complex with RORA.